Reaction: CO2 (MNXM13) + H(+) (MNXM1) + 2 Reduced-ferredoxins (MNXM681091) + (indol-3-yl)acetyl-CoA (MNXM735462) = indole-3-pyruvate (MNXM315) + 2 Oxidized-ferredoxins (MNXM588581) + CoA (MNXM727276)
Mass and charge balanced.
Compounds:
- CO2 (MNXM13; chebi:16526), CO2, charge 0, SMILES O=C=O
- H(+) (MNXM1; mnx:PROTON), H, charge 1, SMILES [H+]
- Reduced-ferredoxins (MNXM681091; seedM:cpd28082), Fe2S2*8, charge 5, SMILES [*][*][Fe+2]1([*][*])S[Fe+3]([*][*])([*][*])S1
- (indol-3-yl)acetyl-CoA (MNXM735462; chebi:57271), C31H39N8O17P3S, charge -4, SMILES CC(C)(COP(=O)([O-])OP(=O)([O-])OC[C@H]1O[C@@H](N2C=NC3=C2N=CN=C3N)[C@H](O)[C@@H]1OP(=O)([O-])[O-])[C@@H](O)C(=O)NCCC(=O)NCCSC(=O)CC1=CNC2=C1C=CC=C2
- indole-3-pyruvate (MNXM315; chebi:17640), C11H8NO3, charge -1, SMILES O=C([O-])C(=O)CC1=CNC2=C1C=CC=C2
- Oxidized-ferredoxins (MNXM588581; seedM:cpd27757), Fe2S2*8, charge 6, SMILES [*][*][Fe+3]1([*][*])S[Fe+3]([*][*])([*][*])S1
- CoA (MNXM727276; chebi:57287), C21H32N7O16P3S, charge -4, SMILES CC(C)(COP(=O)([O-])OP(=O)([O-])OC[C@H]1O[C@@H](N2C=NC3=C2N=CN=C3N)[C@H](O)[C@@H]1OP(=O)([O-])[O-])[C@@H](O)C(=O)NCCC(=O)NCCS

The same reaction in each source database:
- ModelSEED: CoA + Indolepyruvate + 2 Oxidized-ferredoxins = CO2 + H+ + S-2-(Indol-3-yl)acetyl-CoA + 2 Reduced-ferredoxins

Names: indolepyruvate ferredoxin oxidoreductase
EC numbers: 1.2.7.8 (indolepyruvate ferredoxin oxidoreductase)
Source identifiers: ModelSEED rxn40774
MetaNetX MNXR183658
